Reaction catalysed:
- (+-)-trans-acenaphthene-1,2-diol + 2 NADP(+) = acenaphthene-1,2-dione + 2 NADPH + 2 H(+)
Rhea reactions: (+-)-trans-acenaphthene-1,2-diol + 2 NADP(+) = acenaphthene-1,2-dione + 2 NADPH + 2 H(+) (RHEA:22184)

This is EC 1.10.1.1, trans-acenaphthene-1,2-diol dehydrogenase.
Class: Oxidoreductases (EC 1.-.-.-) > Acting on diphenols and related substances as donors (EC 1.10.-.-) > With NAD(+) or NADP(+) as acceptor (EC 1.10.1.-)
Comments:
- Some preparations also utilize NAD(+).
